Organism: Caulobacter crescentus CB15
Source: CollecTF

Targets with both effects (1):
- CC_1075: site CTAACGCCCTGTTAAC at NC_002696.2:1207447-1207462, Beta-gal reporter assay, DNAse footprinting, Visual sequence inspection, PMID 8548829

Regulon: CtrA regulon
Regulator gene: P0CAW8
